Compound: Delphinidin 3-O-beta-D-sambubioside
KEGG compound C20491

## Properties
Formula: C26H29O16
Exact mass: 597.1456
Mol weight: 597.50

## Reactions
Delphinidin 3-O-glucoside + UDP-D-xylose <=> Delphinidin 3-O-beta-D-sambubioside + UDP (R10292, EC 2.4.2.51)
Delphinidin 3-O-beta-D-sambubioside + UDP-glucose <=> Delphinidin 5-O-beta-D-glucoside 3-O-beta-D-sambubioside + UDP (R10295, EC 2.4.1.295)

## Pathways
Anthocyanin biosynthesis (map00942)

## Classification
Lipids > PK  Polyketides > PK12 Flavonoids > PK1201 Anthocyanidins
Dietary phytochemicals [br08012.html] > Flavonoids

## Cross-references
PubChem: 172232240
ChEBI: 74810
LIPIDMAPS: LMPK12010279
